Valine, Leucine, and Isoleucine Metabolism in Escherichia coli 55989
Subsystem of iEC55989_1330, a genome-scale metabolic model of Escherichia coli 55989. It holds 16 reactions and 15 genes.

1. Dihydroxy-acid dehydratase (2,3-dihydroxy-3-methylbutanoate) (DHAD1), EC 4.2.1.9
   (R)-2,3-Dihydroxy-3-methylbutanoate => 3-Methyl-2-oxobutanoate + H2O  (cytosol)
   Genes: ilvD

2. 2-isopropylmalate synthase (IPPS), EC 2.3.3.13
   3-Methyl-2-oxobutanoate + Acetyl-CoA + H2O => 3-Carboxy-3-hydroxy-4-methylpentanoate + CoA + H+  (cytosol)
   Genes: leuA

3. 2-isopropylmalate hydratase (IPPMIb), EC 4.2.1.33
   2-Isopropylmaleate + H2O <=> 3-Carboxy-3-hydroxy-4-methylpentanoate  (cytosol)
   Genes: leuD and leuC

4. Valine transaminase (VALTA), EC 2.6.1.42, 2.6.1.6
   2-Oxoglutarate + L-Valine <=> 3-Methyl-2-oxobutanoate + L-Glutamate  (cytosol)
   Genes: ilvE

5. Valine-pyruvate aminotransferase (VPAMTr_copy1), EC 2.6.1.66
   3-Methyl-2-oxobutanoate + L-Alanine <=> Pyruvate + L-Valine  (cytosol)
   Genes: avtA

6. 2-aceto-2-hydroxybutanoate synthase (ACHBS), EC 2.2.1.6
   2-Oxobutanoate + H+ + Pyruvate => (S)-2-Aceto-2-hydroxybutanoate + CO2  (cytosol)
   Genes: (ilvN and ilvB) or (ilvI and ilvH)

7. Ketol-acid reductoisomerase (2-Acetolactate) (KARA2), EC 1.1.1.86
   (S)-2-Aceto-2-hydroxybutanoate + H+ + NADPH <=> (R)-2,3-Dihydroxy-3-methylpentanoate + NADP+  (cytosol)
   Genes: ilvC

8. Dihydroxy-acid dehydratase (2,3-dihydroxy-3-methylpentanoate) (DHAD2), EC 4.2.1.9
   (R)-2,3-Dihydroxy-3-methylpentanoate => (S)-3-Methyl-2-oxopentanoate + H2O  (cytosol)
   Genes: ilvD

9. Isoleucine transaminase (ILETA), EC 2.6.1.42
   2-Oxoglutarate + L-Isoleucine <=> (S)-3-Methyl-2-oxopentanoate + L-Glutamate  (cytosol)
   Genes: ilvE

10. Leucine transaminase (irreversible) (LEUTAi), EC 2.6.1.42, 2.6.1.6, 2.6.1.67
   4-Methyl-2-oxopentanoate + L-Glutamate => 2-Oxoglutarate + L-Leucine  (cytosol)
   Genes: ilvE or tyrB

11. Acetolactate synthase (ACLS), EC 2.2.1.6
   H+ + 2 Pyruvate => (S)-2-Acetolactate + CO2  (cytosol)
   Genes: (ilvN and ilvB) or (ilvI and ilvH)

12. Ketol-acid reductoisomerase (2,3-dihydroxy-3-methylbutanoate) (KARA1), EC 1.1.1.86, 1.1.1.383
   (R)-2,3-Dihydroxy-3-methylbutanoate + NADP+ <=> (S)-2-Acetolactate + H+ + NADPH  (cytosol)
   Genes: ilvC

13. 3-isopropylmalate dehydrogenase (IPMD), EC 1.1.1.85
   3-Carboxy-2-hydroxy-4-methylpentanoate + NAD+ => 3-Carboxy-4-methyl-2-oxopentanoate + H+ + NADH  (cytosol)
   Genes: leuB

14. 2-Oxo-4-methyl-3-carboxypentanoate decarboxylation (OMCDC), EC 1.1.1.85
   3-Carboxy-4-methyl-2-oxopentanoate + H+ => 4-Methyl-2-oxopentanoate + CO2  (cytosol)
   Genes: none (spontaneous)

15. 3-isopropylmalate dehydratase (IPPMIa), EC 4.2.1.33
   3-Carboxy-2-hydroxy-4-methylpentanoate <=> 2-Isopropylmaleate + H2O  (cytosol)
   Genes: leuD and leuC

16. L-threonine deaminase (THRD_L), EC 4.3.1.19
   L-Threonine => 2-Oxobutanoate + Ammonium  (cytosol)
   Genes: tdcB or ilvA

Genes: ilvN, ilvB, ilvI, ilvH, ilvD, leuB, leuD, leuC, ilvE, leuA, ilvC, tyrB, tdcB, ilvA, avtA